# PdxW2 regulon

Organism: Burkholderia phymatum STM815
Source: RegPrecise 3
Regulator type: Transcription factor
Size: 1 genes in 1 operons
Method: comparative genomics reconstruction; positions are relative to the first gene's start codon

Regulated operons:
Operon pdxO2
  Site: TCTGGTTC-(16)-ACTGGATC-(8)-AAACCAGT at -110 (score 11.4)
  pdxO2 (Bphy_5850): Pyridoxamine 5'-phosphate oxidase-related, FMN-binding

Biological process: Pyridoxine/pyridoxal homeostasis
Effector: Pyridoxal-5-phosphate
Regulator family: GntR/MocR
Regulator locus tag: Bphy_5851
Regulog: PdxW2 - Burkholderia
